Pathway figure: Etoposide-induced DNA damage affects multiple cellular pathways in addition to DNA damage response
Paper: Etoposide-induced DNA damage affects multiple cellular pathways in addition to DNA damage response. Fengxiang Wei, et al. Oncotarget. 2018 May 8;9(35):24122-24139. PMC5963631, Figure 5
Text mining of the figure suggests these Homo sapiens genes: EIF2B1, RPL9, RPL32, RPL3, RPL37, RPS15, RPS23, EIF5B, EIF3C, EIF2S2, RPS14, RPS11, EIF2S3, EIF3CL, EIF4B, RPS24, EIF3G, RPL41, RPS25

Caption: Pathway enrichment analysis was performed using Network map of the Reactome package in R [] on DEGs (p < 0.05). (A) Network of the enriched pathways. (B) Individual enriched pathways and their contributing DEGs. #1: Activation of the mRNA upon binding of the cap-binding complex and eIFs, and subsequent binding to 43S; #2: Translation; #3: Translation initiation complex formation; #4: GTP hydrolysis and joining of the 60S ribosomal subunit; #5: Formation of the ternary complex, and subsequently, the 43S complex; #6: Ribosomal scanning and start codon recognition; #7: Cap-dependent Translation Initiation; #8: Eukaryotic Translation Initiation; and #9: L13a-mediated translational silencing of Ceruloplasmin expression.
